(GlcNAc)5 (LFuc)1 (Man)3 (Asn)1
KEGG glycan G10831

[Properties]
  Mass: 1648.5 (Asn)
  Composition: (GlcNAc)5 (LFuc)1 (Man)3 (Asn)1

[Cross-references]
  CCSD
  :
  7817
  12346
  18932
  35049
  36234
  GlyTouCan:
  G80393PG
  JCGGDB:
  JCGG-STR015825
